Organism: Homo sapiens

Regulation collected from pathway and interaction resources:
- AR (Androgen receptor) regulates transcription of [this gene product] [HTRIdb; PMID 20610535]

Intercellular roles and location: cell surface, extracellular, plasma membrane, plasma membrane transmembrane, receptor, transmembrane

Target: OR10J1
Identifier: P30954
Protein name: Olfactory receptor 10J1